A KEGG ortholog group

Functional classification:
KEGG Orthology (KO) > Not Included in Pathway or Brite > Unclassified: genetic information processing > Replication and repair

This ortholog is transposase.
KEGG ortholog K07483

Genes in model organisms:
Escherichia coli K-12 MG1655: insE1, insC1, insE2, insE3, insE4, insC2, insC3, insE5, insC4, insC5, insJ, insC6
Pseudomonas aeruginosa PAO1: PA0979, PA0983, PA1937

Cross-references:
COG: COG2963
